Niacin
Mus musculus, Comparative Toxicogenomics Database, MeSH D009525

Niacin results in increased expression of mRNA:
- Angpt1, Kdr, Nos3, Vegfa (PMID 17557352)
- Abca1, Nr1h3, Pparg (PMID 19797938)
- Adipoq, Lep (PMID 21236357)

Niacin results in decreased expression of mRNA:
- Cebpb, Ptgs2 (PMID 21236357)
- Angpt2 (PMID 17557352)

Niacin results in increased expression of protein:
- Abcg1 (PMID 21317532)
- Adipoq (PMID 19141678)

Niacin results in decreased expression of protein:
- Cebpb, Ptgs2 (PMID 21236357)

Niacin affects the activity of protein:
- Hcar2 (PMID 15929991)

Niacin affects the localization of protein:
- Kras (PMID 12106604)

Interactions in context:
- 2-chloro-5-nitrobenzanilide inhibits the reaction [Niacin results in increased expression of ABCA1 mRNA] (PMID 19797938)
- ABCA1 protein promotes the reaction [Niacin results in increased export of Cholesterol, HDL] (PMID 20448206)
- [Niacin binds to and results in increased activity of HCAR2 protein] which results in decreased expression of ABCA1 protein (PMID 20655299)
- [[Niacin binds to and results in increased activity of HCAR2 protein] which results in decreased expression of ABCA1 protein] which results in decreased export of Cholesterol (PMID 20655299)
- PPARG protein promotes the reaction [Niacin results in increased expression of ABCA1 mRNA] (PMID 19797938)
- ABCG1 protein promotes the reaction [Niacin results in increased export of Cholesterol, HDL] (PMID 20448206)
- HCAR2 protein inhibits the reaction [[Niacin results in increased expression of ABCG1 protein] which results in increased export of Cholesterol] (PMID 21317532)
- [Niacin results in increased expression of ABCG1 protein] which results in increased export of Cholesterol (PMID 21317532)
- [Curcumin co-treated with Niacin co-treated with ZM 241385] inhibits the reaction [Rotenone results in increased expression of ACHE protein] (PMID 31820278)
- Niacin inhibits the reaction [Rotenone results in increased expression of ACHE protein] (PMID 31820278)
- ACMSD protein affects the metabolism of Niacin (PMID 38374343)
- [ACMSD protein affects the metabolism of Niacin] which affects the abundance of N(1)-methyl-4-pyridone-5-carboxamide (PMID 38374343)
- [ACMSD protein affects the metabolism of Niacin] which affects the abundance of N'-methyl-2-pyridone-5-carboxamide (PMID 38374343)
- 6-chloro-2,3,4,9-tetrahydro-1H-carbazole-1-carboxamide inhibits the reaction [Niacin inhibits the reaction [ferric ammonium citrate results in increased expression of ACP5 protein]] (PMID 38081572)
- Niacin inhibits the reaction [ferric ammonium citrate results in increased expression of ACP5 protein] (PMID 38081572)
- HCAR2 protein promotes the reaction [Niacin results in increased expression of ADIPOQ protein] (PMID 19141678)
- [Curcumin co-treated with Niacin co-treated with ZM 241385] inhibits the reaction [Rotenone results in increased expression of ADORA2A mRNA] (PMID 31820278)
- Niacin inhibits the reaction [Rotenone results in increased expression of ADORA2A mRNA] (PMID 31820278)
- [Curcumin co-treated with Niacin co-treated with ZM 241385] inhibits the reaction [Rotenone results in increased expression of AGT protein] (PMID 31820278)
- Niacin inhibits the reaction [Rotenone results in increased expression of AGT protein] (PMID 31820278)
- 2-chloro-5-nitrobenzanilide inhibits the reaction [Niacin promotes the reaction [APOA1 protein results in increased export of Cholesterol]] (PMID 19797938)
- Niacin promotes the reaction [APOA1 protein results in increased export of Cholesterol] (PMID 19797938)
- PPARG protein promotes the reaction [Niacin promotes the reaction [APOA1 protein results in increased export of Cholesterol]] (PMID 19797938)
- LEPR gene mutant form promotes the reaction [[Niacin binds to Chromium] which results in increased expression of ASPH mRNA] (PMID 16940432)
- LEPR gene mutant form promotes the reaction [[Niacin binds to Chromium] which results in decreased expression of BTC mRNA] (PMID 16940432)
- [Curcumin co-treated with Niacin co-treated with ZM 241385] inhibits the reaction [Rotenone results in increased activity of CASP3 protein] (PMID 31820278)
- Niacin inhibits the reaction [Rotenone results in increased activity of CASP3 protein] (PMID 31820278)
- LEPR gene mutant form promotes the reaction [[Niacin binds to Chromium] which results in increased expression of CASQ1 mRNA] (PMID 16940432)
- Niacin inhibits the reaction [CEBPB protein binds to PTGS2 promoter] (PMID 21236357)
- [Niacin inhibits the reaction [CEBPB protein binds to PTGS2 promoter]] which results in decreased expression of PTGS2 mRNA (PMID 21236357)
- Niacin results in decreased expression of and results in decreased activity of CERT1 protein (PMID 18669886)
- [Niacin results in decreased expression of and results in decreased activity of CERT1 protein] which results in increased abundance of Cholesterol, HDL (PMID 18669886)
- LEPR gene mutant form promotes the reaction [[Niacin binds to Chromium] which results in decreased expression of CIDEA mRNA] (PMID 16940432)
- [Curcumin co-treated with Niacin co-treated with ZM 241385] inhibits the reaction [Rotenone results in increased expression of CRP protein] (PMID 31820278)
- Niacin inhibits the reaction [Rotenone results in increased expression of CRP protein] (PMID 31820278)
- LEPR gene mutant form promotes the reaction [[Niacin binds to Chromium] which results in decreased expression of DDHD1 mRNA] (PMID 16940432)
- LEPR gene mutant form promotes the reaction [[Niacin binds to Chromium] which results in increased expression of EDNRB mRNA] (PMID 16940432)
- LEPR gene mutant form promotes the reaction [[Niacin binds to Chromium] which results in increased expression of ENO3 mRNA] (PMID 16940432)
- fluprostenol inhibits the reaction [Niacin results in increased expression of FABP4 mRNA] (PMID 21236357)
- [Niacin results in decreased abundance of Dinoprost] which results in increased expression of FABP4 mRNA (PMID 21236357)
- [Niacin results in decreased abundance of Dinoprost] which results in increased expression of FABP4 protein (PMID 21236357)
- Niacin inhibits the reaction [Dietary Fats results in increased activity of GOT1 protein] (PMID 24484068)
- [INS1 protein co-treated with Niacin] results in increased activity of GPD1 protein (PMID 2523799)
- LEPR gene mutant form promotes the reaction [[Niacin binds to Chromium] which results in increased expression of GPI1 mRNA] (PMID 16940432)
- Niacin inhibits the reaction [Dietary Fats results in increased activity of GPT protein] (PMID 24484068)
- HCAR2 protein promotes the reaction [Niacin results in decreased abundance of Fatty Acids] (PMID 19141678)
- HCAR2 protein results in increased susceptibility to Niacin (PMID 16322797)
- [HCAR2 protein results in increased susceptibility to Niacin] which results in increased abundance of Dinoprostone (PMID 16322797)
- [HCAR2 protein results in increased susceptibility to Niacin] which results in increased abundance of Prostaglandin D2 (PMID 16322797)
- Niacin binds to and results in increased activity of HCAR2 protein (PMID 12563315, 20655299, 21317532)
- [Niacin binds to and results in increased activity of HCAR2 protein] which results in decreased abundance of Cyclic AMP (PMID 12563315)
- [Niacin binds to and results in increased activity of HCAR2 protein] which results in decreased abundance of Fatty Acids, Nonesterified (PMID 12563315)
- [Niacin binds to and results in increased activity of HCAR2 protein] which results in decreased abundance of Triglycerides (PMID 12563315)
- [Curcumin co-treated with Niacin co-treated with ZM 241385] inhibits the reaction [Rotenone results in increased expression of IL6 protein] (PMID 31820278)
- Niacin inhibits the reaction [Rotenone results in increased expression of IL6 protein] (PMID 31820278)
- LEPR gene mutant form promotes the reaction [[Niacin binds to Chromium] which results in decreased expression of NET1 mRNA] (PMID 16940432)
- LEPR gene mutant form promotes the reaction [[Niacin binds to Chromium] which results in decreased expression of PCK1 mRNA] (PMID 16940432)
- LEPR gene mutant form promotes the reaction [[Niacin binds to Chromium] which results in decreased expression of TTPA mRNA] (PMID 16940432)
- LEPR gene mutant form promotes the reaction [[Niacin binds to Chromium] which results in decreased expression of UCP1 mRNA] (PMID 16940432)
- LEPR gene mutant form promotes the reaction [[Niacin binds to Chromium] which results in increased expression of NRAP mRNA] (PMID 16940432)
- LEPR gene mutant form promotes the reaction [[Niacin binds to Chromium] which results in increased expression of PI16 mRNA] (PMID 16940432)
- LEPR gene mutant form promotes the reaction [[Niacin binds to Chromium] which results in increased expression of RALGAPA1 mRNA] (PMID 16940432)
- LEPR gene mutant form promotes the reaction [[Niacin binds to Chromium] which results in increased expression of SRL mRNA] (PMID 16940432)
- LEPR gene mutant form promotes the reaction [[Niacin binds to Chromium] which results in increased expression of TLN1 mRNA] (PMID 16940432)
- LEPR gene mutant form promotes the reaction [[Niacin binds to Chromium] which results in increased expression of TPM1 mRNA] (PMID 16940432)
- 2-chloro-5-nitrobenzanilide inhibits the reaction [Niacin results in increased expression of NR1H3 mRNA] (PMID 19797938)
- PPARG protein promotes the reaction [Niacin results in increased expression of NR1H3 mRNA] (PMID 19797938)
- fluprostenol inhibits the reaction [Niacin results in increased expression of PPARG mRNA] (PMID 21236357)
- [Niacin results in decreased abundance of Dinoprost] which results in increased expression of PPARG mRNA (PMID 21236357)
- [Niacin results in decreased abundance of Dinoprost] which results in increased expression of PPARG protein (PMID 21236357)
- PTGS1 protein results in increased susceptibility to Niacin (PMID 16322797)
- [Niacin results in decreased expression of PTGS2 mRNA] which results in decreased abundance of Dinoprost (PMID 21236357)
- 6-chloro-2,3,4,9-tetrahydro-1H-carbazole-1-carboxamide inhibits the reaction [Niacin inhibits the reaction [ferric ammonium citrate results in decreased expression of RUNX2 protein]] (PMID 38081572)
- Niacin inhibits the reaction [ferric ammonium citrate results in decreased expression of RUNX2 protein] (PMID 38081572)
- 6-chloro-2,3,4,9-tetrahydro-1H-carbazole-1-carboxamide inhibits the reaction [Niacin inhibits the reaction [ferric ammonium citrate results in decreased expression of SIRT1 protein]] (PMID 38081572)
- Niacin inhibits the reaction [ferric ammonium citrate results in decreased expression of SIRT1 protein] (PMID 38081572)
- SLC4A2 protein results in increased uptake of Niacin (PMID 9563070)
- [Curcumin co-treated with Niacin co-treated with ZM 241385] inhibits the reaction [Rotenone results in increased expression of SNCA protein] (PMID 31820278)
- Niacin inhibits the reaction [Rotenone results in increased expression of SNCA protein] (PMID 31820278)
- 6-chloro-2,3,4,9-tetrahydro-1H-carbazole-1-carboxamide inhibits the reaction [Niacin inhibits the reaction [ferric ammonium citrate results in decreased expression of SOD2 protein]] (PMID 38081572)
- Niacin inhibits the reaction [ferric ammonium citrate results in decreased expression of SOD2 protein] (PMID 38081572)

Effects on cell and tissue processes:
- Niacin results in increased adipose tissue development, in 3T3-L1 Cells (PMID 21236357)
- 6-chloro-2,3,4,9-tetrahydro-1H-carbazole-1-carboxamide inhibits the reaction [Niacin inhibits the reaction [ferric ammonium citrate results in decreased alkaline phosphatase activity]], in Skull, Osteoblasts, Cell Line (PMID 38081572)
- Niacin inhibits the reaction [ferric ammonium citrate results in decreased alkaline phosphatase activity], in Skull, Osteoblasts, Cell Line (PMID 38081572)
- [Curcumin co-treated with Niacin co-treated with ZM 241385] inhibits the reaction [[Rotenone affects ATP metabolic process] which results in decreased abundance of Adenosine Triphosphate], in Brain (PMID 31820278)
- Niacin inhibits the reaction [[Rotenone affects ATP metabolic process] which results in decreased abundance of Adenosine Triphosphate], in Brain (PMID 31820278)
- 6-chloro-2,3,4,9-tetrahydro-1H-carbazole-1-carboxamide inhibits the reaction [Niacin inhibits the reaction [ferric ammonium citrate results in decreased bone mineralization]], in Skull, Osteoblasts, Cell Line (PMID 38081572)
- Niacin inhibits the reaction [ferric ammonium citrate results in decreased bone mineralization], in Skull, Osteoblasts, Cell Line (PMID 38081572)
- 6-chloro-2,3,4,9-tetrahydro-1H-carbazole-1-carboxamide inhibits the reaction [Niacin inhibits the reaction [ferric ammonium citrate results in decreased cellular metabolic process]], in Skull, Osteoblasts, Cell Line (PMID 38081572)
- Niacin inhibits the reaction [ferric ammonium citrate results in decreased cellular metabolic process], in Skull, Osteoblasts, Cell Line (PMID 38081572)
- [Curcumin co-treated with Niacin co-treated with ZM 241385] inhibits the reaction [Rotenone results in increased cellular response to DNA damage stimulus], in Brain (PMID 31820278)
- Niacin inhibits the reaction [Rotenone results in increased cellular response to DNA damage stimulus], in Brain (PMID 31820278)
- 6-chloro-2,3,4,9-tetrahydro-1H-carbazole-1-carboxamide inhibits the reaction [Niacin inhibits the reaction [[ferric ammonium citrate results in increased detection of oxidative stress] which results in increased abundance of 5-(6'-triphenylphosphoniumhexyl)-5,6-dihydro-6-phenyl-3,8-phenanthridinediammine]], in Skull, Osteoblasts, Cell Line, Mitochondria (PMID 38081572)
- 6-chloro-2,3,4,9-tetrahydro-1H-carbazole-1-carboxamide inhibits the reaction [Niacin inhibits the reaction [[ferric ammonium citrate results in increased detection of oxidative stress] which results in increased abundance of Malondialdehyde]], in Skull, Osteoblasts, Cell Line (PMID 38081572)
- 6-chloro-2,3,4,9-tetrahydro-1H-carbazole-1-carboxamide inhibits the reaction [Niacin inhibits the reaction [[ferric ammonium citrate results in increased detection of oxidative stress] which results in increased abundance of Reactive Oxygen Species]], in Skull, Osteoblasts, Cell Line, Intracellular Space (PMID 38081572)
- Niacin inhibits the reaction [[ferric ammonium citrate results in increased detection of oxidative stress] which results in increased abundance of 5-(6'-triphenylphosphoniumhexyl)-5,6-dihydro-6-phenyl-3,8-phenanthridinediammine], in Skull, Osteoblasts, Cell Line, Mitochondria (PMID 38081572)
- Niacin inhibits the reaction [[ferric ammonium citrate results in increased detection of oxidative stress] which results in increased abundance of Malondialdehyde], in Skull, Osteoblasts, Cell Line (PMID 38081572)
- Niacin inhibits the reaction [[ferric ammonium citrate results in increased detection of oxidative stress] which results in increased abundance of Reactive Oxygen Species], in Skull, Osteoblasts, Cell Line, Intracellular Space (PMID 38081572)
- [Curcumin co-treated with Niacin co-treated with ZM 241385] inhibits the reaction [[Rotenone affects dopamine metabolic process] which results in decreased abundance of Dopamine], in Brain (PMID 31820278)
- Niacin inhibits the reaction [[Rotenone affects dopamine metabolic process] which results in decreased abundance of Dopamine], in Brain (PMID 31820278)
- [Curcumin co-treated with Niacin co-treated with ZM 241385] inhibits the reaction [[Rotenone affects glutathione metabolic process] which results in decreased abundance of Glutathione], in Brain (PMID 31820278)
- Niacin inhibits the reaction [[Rotenone affects glutathione metabolic process] which results in decreased abundance of Glutathione], in Brain (PMID 31820278)
- Niacin results in decreased lipid biosynthetic process, in Exocrine Glands, Cells, Cultured (PMID 6162901)
- [Curcumin co-treated with Niacin co-treated with ZM 241385] inhibits the reaction [[Rotenone affects lipid catabolic process] which results in increased abundance of Malondialdehyde], in Brain (PMID 31820278)
- Niacin inhibits the reaction [[Rotenone affects lipid catabolic process] which results in increased abundance of Malondialdehyde], in Brain (PMID 31820278)
- Niacin results in decreased lipid catabolic process (PMID 21040411)
- Niacin results in decreased lipid catabolic process, in Adipocytes (PMID 15929991, 17428236)
- Niacin inhibits the reaction [Dietary Fats results in increased lipid droplet formation], in Liver (PMID 24484068)
- 6-chloro-2,3,4,9-tetrahydro-1H-carbazole-1-carboxamide inhibits the reaction [Niacin inhibits the reaction [[ferric ammonium citrate affects regulation of mitochondrial membrane potential] which results in increased mitochondrial depolarization]], in Skull, Osteoblasts, Cell Line, Mitochondria (PMID 38081572)
- 6-chloro-2,3,4,9-tetrahydro-1H-carbazole-1-carboxamide inhibits the reaction [Niacin inhibits the reaction [ferric ammonium citrate results in increased mitochondrial depolarization]], in Skull, Osteoblasts, Cell Line, Mitochondria (PMID 38081572)
- Niacin inhibits the reaction [[ferric ammonium citrate affects regulation of mitochondrial membrane potential] which results in increased mitochondrial depolarization], in Skull, Osteoblasts, Cell Line, Mitochondria (PMID 38081572)
- Niacin inhibits the reaction [ferric ammonium citrate results in increased mitochondrial depolarization], in Skull, Osteoblasts, Cell Line, Mitochondria (PMID 38081572)
- [Curcumin co-treated with Niacin co-treated with ZM 241385] inhibits the reaction [Rotenone affects motor behavior] (PMID 31820278)
- Niacin inhibits the reaction [Rotenone affects motor behavior] (PMID 31820278)
- [Glucose affects nicotinamide metabolic process] which results in decreased abundance of Niacin, in Islets of Langerhans (PMID 40638403)
- [Curcumin co-treated with Niacin co-treated with ZM 241385] inhibits the reaction [[Rotenone affects norepinephrine metabolic process] which results in decreased abundance of Norepinephrine], in Brain (PMID 31820278)
- Niacin inhibits the reaction [[Rotenone affects norepinephrine metabolic process] which results in decreased abundance of Norepinephrine], in Brain (PMID 31820278)
- [Curcumin co-treated with Niacin co-treated with ZM 241385] inhibits the reaction [[Rotenone affects serotonin metabolic process] which results in decreased abundance of Serotonin], in Brain (PMID 31820278)
- Niacin inhibits the reaction [[Rotenone affects serotonin metabolic process] which results in decreased abundance of Serotonin], in Brain (PMID 31820278)
- Niacin inhibits the reaction [Rotenone results in decreased succinate dehydrogenase activity], in Brain (PMID 31820278)
- 6-chloro-2,3,4,9-tetrahydro-1H-carbazole-1-carboxamide inhibits the reaction [Niacin inhibits the reaction [ferric ammonium citrate results in decreased superoxide dismutase activity]], in Skull, Osteoblasts, Cell Line (PMID 38081572)
- [Curcumin co-treated with Niacin co-treated with ZM 241385] inhibits the reaction [Rotenone results in decreased superoxide dismutase activity], in Brain (PMID 31820278)
- Niacin inhibits the reaction [ferric ammonium citrate results in decreased superoxide dismutase activity], in Skull, Osteoblasts, Cell Line (PMID 38081572)
- Niacin inhibits the reaction [Rotenone results in decreased superoxide dismutase activity], in Brain (PMID 31820278)
- Niacin results in decreased viral RNA genome replication, in Fibroblasts, Cell Line, Transformed (PMID 33051211)
